Pcdhb5
Organism: Mus musculus

Receptors in cell-cell communication lists:
Pcdhb5: listed by CellChatDB v2, ConnectomeDB2025; PCDH signalling; cell-cell contact; PMID 35253643, 32694982, 25171406
Pcdhb9: listed by CellChatDB v2; PCDH signalling; cell-cell contact; PMID 35253643, 32694982